Curated chemical-gene interactions, Comparative Toxicogenomics Database
Organism: Homo sapiens

Interactions in context:
- the compound binds to and results in increased activity of ADRB3 protein (PMID 16022967)
- the compound inhibits the reaction [ADRB3 protein results in increased susceptibility to Phenylephrine] (PMID 16022967)

Compound: amibegron (MeSH C076252)
